4-Nitroaniline
KEGG compound C02126
Also called: p-Nitroaniline; 4-Nitrobenzeneamine

[Properties]
  Formula: C6H6N2O2
  Exact mass: 138.0429
  Mol weight: 138.12

[Reactions]
  N-Benzoyl-D-arginine-4-nitroanilide + H2O <=> N-Benzoyl-D-arginine + 4-Nitroaniline (R04113, EC 3.5.1.72)
  4-Nitrophenyl-3-ketovalidamine <=> 4-Nitroaniline + 5-D-(5/6)-5-C-(Hydroxymethyl)-2,6-dihydroxycyclohex-2-en-1-one (R04367, EC 4.3.3.1)

[Cross-references]
  CAS: 100-01-6
  PubChem: 5205
  ChEBI: 17064
  PDB-CCD: NIT[PDBj]
  NIKKAJI: J4.000B
